Proposed mechanism by which FOXO1 regulates the sensitivity of the InR signaling pathway through a feedback mechanism that involves up-regulation of InR and IRS-2 upon fasting
Transcriptional feedback control of insulin receptor by dFOXO/FOXO1. Oscar Puig, et al. Genes Dev. 2005 Oct 15;19(20):2435-2446. PMC1257398, F9

Proposed mechanism by which FOXO1 regulates the sensitivity of the InR signaling pathway through a feedback mechanism that involves up-regulation of InR and IRS-2 upon fasting. When nutrients are high, the InR pathway turns down FOXO1 activity and the levels of InR and IRS-2 drop, dampening the signaling through the InR pathway. When nutrient conditions change, FOXO1 is active and it sensitizes the pathway by activating the transcription of InR and IRS-2.
